A schematic diagram showing the mechanisms by which Zyflamend sensitizes cancer cells to TRAIL-induced apoptosis
Zyflamend Sensitizes Tumor Cells to TRAIL-Induced Apoptosis Through Up-Regulation of Death Receptors and Down-Regulation of Survival Proteins: Role of ROS-Dependent CCAAT/Enhancer-Binding Protein-Homologous Protein Pathway. Ji Hye Kim, et al. Antioxid Redox Signal. 2012 Mar 1;16(5):413-427. PMC3261028, F9

A schematic diagram showing the mechanisms by which Zyflamend sensitizes cancer cells to TRAIL-induced apoptosis. (To see this illustration in color the reader is referred to the web version of this article at www.liebertonline.com/ars).
